Relations of Homo sapiens CYP4F35P in Comparative Toxicogenomics Database, through Pathway Commons

CYP4F35P is affected by aristolochic acid A [PMID 33212167]; benzo[a]pyrene [PMID 27901495]; cadmium dichloride [PMID 26472689]; propofol [PMID 35238236].